Curated chemical-gene interactions, Comparative Toxicogenomics Database
Organism: Homo sapiens

Interactions in context:
- F2 protein results in increased abundance of the compound (PMID 10027849)
- F2 protein results in increased chemical synthesis of the compound (PMID 16293890)
- Indomethacin inhibits the reaction [F2 protein results in increased abundance of the compound] (PMID 10027849)
- N-(2-cyclohexyloxy-4-nitrophenyl)methanesulfonamide inhibits the reaction [F2 protein results in increased abundance of the compound] (PMID 10027849)
- IL1B protein results in increased abundance of the compound (PMID 15337628)
- Triamcinolone Acetonide inhibits the reaction [IL1B protein results in increased abundance of the compound] (PMID 15337628)
- amorolfine inhibits the reaction [[Poly I-C co-treated with IL4 protein] results in increased secretion of the compound] (PMID 23688403)
- butenafine inhibits the reaction [[Poly I-C co-treated with IL4 protein] results in increased secretion of the compound] (PMID 23688403)
- Itraconazole inhibits the reaction [[Poly I-C co-treated with IL4 protein] results in increased secretion of the compound] (PMID 23688403)
- Ketoconazole inhibits the reaction [[Poly I-C co-treated with IL4 protein] results in increased secretion of the compound] (PMID 23688403)
- luliconazole inhibits the reaction [[Poly I-C co-treated with IL4 protein] results in increased secretion of the compound] (PMID 23688403)
- [Poly I-C co-treated with IL4 protein] results in increased secretion of the compound (PMID 23688403)
- Terbinafine inhibits the reaction [[Poly I-C co-treated with IL4 protein] results in increased secretion of the compound] (PMID 23688403)
- PLA2G2A protein results in increased abundance of the compound (PMID 10027849)
- varespladib inhibits the reaction [PLA2G2A protein results in increased abundance of the compound] (PMID 10027849)
- arzanol inhibits the reaction [[PTGS1 protein results in increased metabolism of Arachidonic Acid] which results in increased chemical synthesis of the compound] (PMID 20933508)
- [PTGS1 protein results in increased metabolism of Arachidonic Acid] which results in increased chemical synthesis of the compound (PMID 20933508)
- 2-(4-chloro-6-(2,3-dimethylphenylamino)pyrimidin-2-ylthio)octanoic acid inhibits the reaction [[Lipopolysaccharides results in increased activity of PTGS2 protein] which results in increased chemical synthesis of the compound] (PMID 19934399)
- [L 745337 results in decreased activity of PTGS2 protein] which results in decreased chemical synthesis of the compound (PMID 8621535)
- [lipopolysaccharide, E. coli O26-B6 results in increased expression of PTGS2 protein] which results in increased chemical synthesis of the compound (PMID 8621535)
- [Lipopolysaccharides results in increased activity of PTGS2 protein] which results in increased chemical synthesis of the compound (PMID 19934399)
- [Tetradecanoylphorbol Acetate results in increased expression of PTGS2 protein] which results in increased chemical synthesis of the compound (PMID 8621535)
- [Sulfasalazine results in decreased activity of TBXAS1 protein] which results in decreased chemical synthesis of the compound (PMID 2572437)
- 1-carboxyheptylimidazole inhibits the reaction [TNF protein results in increased secretion of the compound] (PMID 16784723)
- cyanidin-3-O-beta-glucopyranoside inhibits the reaction [TNF protein results in increased abundance of the compound] (PMID 27793764)
- Ketoconazole inhibits the reaction [TNF protein results in increased secretion of the compound] (PMID 16784723)
- Terbinafine inhibits the reaction [TNF protein results in increased secretion of the compound] (PMID 16784723)
- TNF protein results in increased abundance of the compound (PMID 27793764)
- TNF protein results in increased secretion of the compound (PMID 16784723)
- wedelolactone inhibits the reaction [TNF protein results in increased abundance of the compound] (PMID 27793764)

Effects on cell and tissue processes:
- 2,4,3',5'-tetramethoxystilbene inhibits the reaction [[alanyl-tyrosyl-prolyl-glycyl-lysyl-phenylalanine affects arachidonic acid metabolic process] which results in increased abundance of the compound], in Blood Platelets (PMID 35288162)
- [alanyl-tyrosyl-prolyl-glycyl-lysyl-phenylalanine affects arachidonic acid metabolic process] which results in increased abundance of the compound, in Blood Platelets (PMID 35288162)
- [Arachidonic Acid affects arachidonic acid metabolic process] which results in increased abundance of the compound, in Blood Platelets (PMID 35288162)
- Resveratrol inhibits the reaction [[alanyl-tyrosyl-prolyl-glycyl-lysyl-phenylalanine affects arachidonic acid metabolic process] which results in increased abundance of the compound], in Blood Platelets (PMID 35288162)
- Resveratrol inhibits the reaction [[Arachidonic Acid affects arachidonic acid metabolic process] which results in increased abundance of the compound], in Blood Platelets (PMID 35288162)
- [shuanghuang shengbai affects arachidonic acid metabolic process] which affects the abundance of the compound, in Lung, Cell Line, Tumor (PMID 36933457)
- [cyanidin-3-O-beta-glucopyranoside results in decreased prostanoid biosynthetic process] which results in decreased abundance of the compound, in Caco-2 Cells (PMID 27793764)
- [Acrolein affects thromboxane transport] which results in increased secretion of the compound, in Human Umbilical Vein Endothelial Cells (PMID 31634544)
- amorolfine inhibits the reaction [[Biological Products results in increased thromboxane transport] which results in increased secretion of the compound], in Foreskin, Keratinocytes, Cells, Cultured (PMID 24471457)
- [amorolfine results in decreased thromboxane transport] which results in decreased secretion of the compound, in Foreskin, Keratinocytes, Cells, Cultured (PMID 23688403)
- [Biological Products results in increased thromboxane transport] which results in increased secretion of the compound, in Foreskin, Keratinocytes, Cells, Cultured (PMID 24471457)
- butenafine inhibits the reaction [[Biological Products results in increased thromboxane transport] which results in increased secretion of the compound], in Foreskin, Keratinocytes, Cells, Cultured (PMID 24471457)
- [butenafine results in decreased thromboxane transport] which results in decreased secretion of the compound, in Foreskin, Keratinocytes, Cells, Cultured (PMID 23688403)
- Itraconazole inhibits the reaction [[Biological Products results in increased thromboxane transport] which results in increased secretion of the compound], in Foreskin, Keratinocytes, Cells, Cultured (PMID 24471457)
- [Itraconazole results in decreased thromboxane transport] which results in decreased secretion of the compound, in Foreskin, Keratinocytes, Cells, Cultured (PMID 23688403)
- Ketoconazole inhibits the reaction [[Biological Products results in increased thromboxane transport] which results in increased secretion of the compound], in Foreskin, Keratinocytes, Cells, Cultured (PMID 24471457)
- [Ketoconazole results in decreased thromboxane transport] which results in decreased secretion of the compound, in Foreskin, Keratinocytes, Cells, Cultured (PMID 23688403)
- luliconazole inhibits the reaction [[Biological Products results in increased thromboxane transport] which results in increased secretion of the compound], in Foreskin, Keratinocytes, Cells, Cultured (PMID 24471457)
- [luliconazole results in decreased thromboxane transport] which results in decreased secretion of the compound, in Foreskin, Keratinocytes, Cells, Cultured (PMID 23688403)
- Terbinafine inhibits the reaction [[Biological Products results in increased thromboxane transport] which results in increased secretion of the compound], in Foreskin, Keratinocytes, Cells, Cultured (PMID 24471457)
- [Terbinafine results in decreased thromboxane transport] which results in decreased secretion of the compound, in Foreskin, Keratinocytes, Cells, Cultured (PMID 23688403)

Compound: Thromboxane B2 (MeSH D013929)
